Reaction: NADH (MNXM10) + trans,cis-octadec-2,9-enoyl-acp (MNXM13055) = cis-octadec-9-enoyl-acp (MNXM6218) + NAD(+) (MNXM8)
Not balanced or not checked.
Compounds:
- NADH (MNXM10; chebi:57945), C21H27N7O14P2, charge -2, SMILES NC(=O)C1=CN([C@@H]2O[C@H](COP(=O)([O-])OP(=O)([O-])OC[C@H]3O[C@@H](N4C=NC5=C4N=CN=C5N)[C@H](O)[C@@H]3O)[C@@H](O)[C@H]2O)C=CC1
- trans,cis-octadec-2,9-enoyl-acp (MNXM13055; seedM:cpd16630)
- cis-octadec-9-enoyl-acp (MNXM6218; seedM:cpd16636)
- NAD(+) (MNXM8; chebi:57540), C21H26N7O14P2, charge -1, SMILES NC(=O)C1=CC=C[N+]([C@@H]2O[C@H](COP(=O)([O-])OP(=O)([O-])OC[C@H]3O[C@@H](N4C=NC5=C4N=CN=C5N)[C@H](O)[C@@H]3O)[C@@H](O)[C@H]2O)=C1

The same reaction in each source database:
- ModelSEED: NADH + trans,cis-octadec-2,9-enoyl-acp = NAD + cis-octadec-9-enoyl-acp

Names: 2enoyl-acp reductase (c18:1(c9)); C18:1(C9)-2ENOYLACP-REDUCTASE-RXN

Source identifiers: ModelSEED rxn12324
MetaNetX MNXR136901
